C22970 + H2O <=> C22971 + Hexadecanoic acid
KEGG reaction R13398

Equation
C22970 + H2O <=> C22971 + Hexadecanoic acid

Compounds
H2O (C00001, H2O)
Hexadecanoic acid (C00249, C16H32O2)
C22970 (C22970, C58H105N4O43P4R(R1)(R2))
C22971 (C22971)

Substrate-product pairs
C22970 / C22971 (RC00055)

Pathways
Glycosylphosphatidylinositol (GPI)-anchor biosynthesis (map00563)
Metabolic pathways (map01100)

Modules
GPI-anchor remodeling (M00983)

Enzymes
(EC 3.-.-.-)

Orthologs
GPI inositol-deacylase (PGAP1, K05294): human PGAP1; budding yeast BST1; Arabidopsis AT3G27325

Comment
inositol deacylase

References
Fujita M. [Biosynthesis and remodeling of GPI-anchored proteins]. Seikagaku 85:985-95 (2013) PMID:24364251
